# putative bifunctional nucleoside triphosphate pyrophosphatase / methyltransferase
KEGG ortholog K25435
Symbol: ASMTL
EC: 3.6.1.-, 2.1.1.-

[Reactions catalysed]
* CTP + H2O <=> CMP + Diphosphate (R00515)
* UTP + H2O <=> UMP + Diphosphate (R00662)
* dTTP + H2O <=> dTMP + Diphosphate (R11323)

[Pathways]
* Pyrimidine metabolism (map00240)
* Metabolic pathways (map01100)
* Nucleotide metabolism (map01232)

[Genes in model organisms]
* Homo sapiens (human): ASMTL
* Danio rerio (zebrafish): asmtl

[References]
* Tchigvintsev A et al. Biochemical and structural studies of conserved Maf proteins revealed nucleotide pyrophosphatases with a preference for modified nucleotides. Chem Biol 20:1386-98 (2013) doi:10.1016/j.chembiol.2013.09.011
